Pathway figure: Causal association of microbial interaction with HIV-1 latency and AIDS progression
Paper: Interaction between Endogenous Bacterial Flora and Latent HIV Infection. Ann Florence B. Victoriano, et al. Clin Vaccine Immunol. 2013 Jun;20(6):773-779. PMC3675960, F1
Candidate Homo sapiens genes, from OCR of the figure and alias matching: HDAC6, HDAC3, HDAC7, SIRT4, HDAC11, HDAC8, HDAC9, HDAC4, SIRT3, HDAC10, SIRT6, SIRT2, IRF6, CD4, HDAC5, SIRT5, SIRT1, HDAC1, COL4A5, SIRT7, HDAC2

Caption: Causal association of microbial interaction with HIV-1 latency and AIDS progression. HIV-1 infection weakens the immune system, making the body susceptible to opportunistic pathogens. CD4+ T cell depletion leads to impaired mucosal epithelial barrier integrity, allowing microbial translocation. The influx of circulating microbial products is associated with a systemic hyperimmune activation (e.g., through the TLR–NF-κB pathway) that may aggravate HIV-1 disease and enhance its progression. Recently, the bacterial metabolite butyric acid, which is produced under anaerobic conditions, has been shown to reactivate latent HIV-1 by promoting dissociation of the HDAC1–AP-4 repressor complex and hyperacetylation of histones, indicating its potential involvement in the progression of AIDS (see text for details). HATs, histone acetyltransferases; Me, methyl; Ac, acetyl; LPS, lipopolysaccharide.
